# E3 ubiquitin-protein ligase UBR7
KEGG ortholog K11979
Symbol: UBR7
EC: 2.3.2.27

## Diseases
* Li-Campeau syndrome (H02712)

## Functional classification
* KEGG Orthology (KO) > Brite Hierarchies > Protein families: genetic information processing > Ubiquitin system
* Enzymes > 2. Transferases > 2.3  Acyltransferases > 2.3.2  Aminoacyltransferases > 2.3.2.27  RING-type E3 ubiquitin transferase
* Ubiquitin system > Ubiquitin ligases (E3) > Single Ring-finger type E3 > UBR box proteins

## Genes in model organisms
* Homo sapiens (human): UBR7
* Mus musculus (house mouse): Ubr7
* Drosophila melanogaster (fruit fly): CG15141
* Caenorhabditis elegans (nematode): T22C1.1
* Arabidopsis thaliana (thale cress): AT4G23860
* Rattus norvegicus (rat): Ubr7
* Danio rerio (zebrafish): 100329344, ubr7
* Schizosaccharomyces pombe (fission yeast): mlo2
* Oryza sativa japonica (Japanese rice): 4341197

## References
* Lee MJ et al. Synthetic heterovalent inhibitors targeting recognition E3 components of the N-end rule pathway. Proc Natl Acad Sci U S A 105:100-5 (2008) doi:10.1073/pnas.0708465105
